Relations of Homo sapiens NIBAN3 in Comparative Toxicogenomics Database, through Pathway Commons
Pathway Commons computed the links between genes from records about chemicals. Many just mean that two genes share a chemical or a treatment in the cited papers.

NIBAN3 has its state changed by CXCL8 [PMID 25435355, 28238931]; HSPA1A [PMID 25435355, 31730894].
NIBAN3 is affected by Licochalcone B [PMID 33647349]; aristolochic acid A [PMID 33212167]; benzo[a]pyrene [PMID 25435355, 27901495]; bis(2-ethylhexyl) phthalate [PMID 31163220]; bisphenol A [PMID 29275510, 31601247]; fulvestrant [PMID 31601247]; nickel atom [PMID 25583101].